EC 1.1.1.83: D-malate dehydrogenase (decarboxylating)

Class: Oxidoreductases (EC 1.-.-.-) > Acting on the CH-OH group of donors (EC 1.1.-.-) > With NAD(+) or NADP(+) as acceptor (EC 1.1.1.-)
Reaction catalysed:
- (R)-malate + NAD(+) = pyruvate + CO2 + NADH
Rhea reactions: (R)-malate + NAD(+) = pyruvate + CO2 + NADH (RHEA:18365)
Cofactors recorded on its proteins: Mg(2+) (9), Mn(2+) (9), K(+) (7)
Pathways recorded on its proteins:
- Carbohydrate acid metabolism; tartrate degradation; 2-hydroxy-3-oxosuccinate from L-tartrate (6)
- Carbohydrate acid metabolism; tartrate degradation; 2-hydroxy-3-oxosuccinate from meso-tartrate (6)
- Carbohydrate acid metabolism; tartrate degradation; D-glycerate from L-tartrate (6)
- Amino-acid biosynthesis; L-leucine biosynthesis; L-leucine from 3-methyl-2-oxobutanoate (1)
- Amino-acid biosynthesis; L-isoleucine biosynthesis; 2-oxobutanoate from pyruvate (1)

Swiss-Prot proteins (9 in 5 organisms):
- Bacillus subtilis (strain 168): ycsA (P42958)
- Escherichia coli (strain K12): dmlA (P76251)
- Gillisella vitis (Agrobacterium vitis): ttuC (Q44471), ttuC (P70787), ttuC' (O34296), ttuC' (P70792), ttuC' (O34295)
- Methanocaldococcus jannaschii (strain ATCC 43067 / DSM 2661 / JAL-1 / JCM 10045 / NBRC 100440) (Methanococcus jannaschii): leuB (Q58130)
- Pseudomonas putida (Arthrobacter siderocapsulatus): Q51945
